ModelSEED biochemistry: compounds

N(4)-{beta-D-GlcNAc-(1->2)-[beta-D-GlcNAc-(1->4)]-alpha-D-Man-(1->3)-[alpha-D-Man-(1->3)-{alpha-D-Man-(1->6)}-alpha-D-Man-(1->6)]-beta-D-Man-(1->4)-beta-D-GlcNAc-(1->4)-beta-D-GlcNAc}-Asn residue (cpd39672): formula C66H109N6O47R2, charge 1; SMILES *[NH2+][C@@H](CC(=O)N[C@@H]1O[C@H](CO)[C@@H](O[C@@H]2O[C@H](CO)[C@@H](O[C@@H]3O[C@H](CO[C@H]4O[C@H](CO[C@H]5O[C@H](CO)[C@@H](O)[C@H](O)[C@@H]5O)[C@@H](O)[C@H](O[C@H]5O[C@H](CO)[C@@H](O)[C@H](O)[C@@H]5O)[C@@H]4O)[C@@H](O)[C@H](O[C@H]4O[C@H](CO)[C@@H](O[C@@H]5O[C@H](CO)[C@@H](O)[C@H](O)[C@H]5NC(C)=O)[C@H](O)[C@@H]4O[C@@H]4O[C@H](CO)[C@@H](O)[C@H](O)[C@H]4NC(C)=O)[C@@H]3O)[C@H](O)[C@H]2NC(C)=O)[C@H](O)[C@H]1NC(C)=O)C(*)=O; ChEBI 187881
N(4)-{beta-D-GlcNAc-(1->2)-alpha-D-Man-(1->3)-beta-D-Man-(1->4)-beta-D-GlcNAc-(1->4)-beta-D-GlcNAc}-Asn residue (cpd39673): formula C40H66N5O27R2, charge 1; SMILES *[NH2+][C@@H](CC(=O)N[C@@H]1O[C@H](CO)[C@@H](O[C@@H]2O[C@H](CO)[C@@H](O[C@@H]3O[C@H](CO)[C@@H](O)[C@H](O[C@H]4O[C@H](CO)[C@@H](O)[C@H](O)[C@@H]4O[C@@H]4O[C@H](CO)[C@@H](O)[C@H](O)[C@H]4NC(C)=O)[C@@H]3O)[C@H](O)[C@H]2NC(C)=O)[C@H](O)[C@H]1NC(C)=O)C(*)=O; ChEBI 187882
N(4)-{beta-D-GlcNAc-(1->2)-[beta-D-GlcNAc-(1->4)]-alpha-D-Man-(1->3)-beta-D-Man-(1->4)-beta-D-GlcNAc-(1->4)-beta-D-GlcNAc}-Asn residue (cpd39674): formula C48H79N6O32R2, charge 1; SMILES *[NH2+][C@@H](CC(=O)N[C@@H]1O[C@H](CO)[C@@H](O[C@@H]2O[C@H](CO)[C@@H](O[C@@H]3O[C@H](CO)[C@@H](O)[C@H](O[C@H]4O[C@H](CO)[C@@H](O[C@@H]5O[C@H](CO)[C@@H](O)[C@H](O)[C@H]5NC(C)=O)[C@H](O)[C@@H]4O[C@@H]4O[C@H](CO)[C@@H](O)[C@H](O)[C@H]4NC(C)=O)[C@@H]3O)[C@H](O)[C@H]2NC(C)=O)[C@H](O)[C@H]1NC(C)=O)C(*)=O; ChEBI 187883
ganglioside beta-DGlcNAc-(1->6)-GA1 (cpd39675): formula C38H63N3O28R2, charge 0; SMILES *C(=O)N[C@@H](CO[C@@H]1O[C@H](CO)[C@@H](O[C@@H]2O[C@H](CO)[C@H](O[C@@H]3O[C@H](CO[C@@H]4O[C@H](CO)[C@@H](O)[C@H](O)[C@H]4NC(C)=O)[C@H](O)[C@H](O[C@@H]4O[C@H](CO)[C@H](O)[C@H](O)[C@H]4O)[C@H]3NC(C)=O)[C@H](O)[C@H]2O)[C@H](O)[C@H]1O)[C@@H](*)O; ChEBI 187897; reaction: UDP-N-acetylglucosamine + ganglioside GA1 <=> UDP + H+ + ganglioside beta-DGlcNAc-(1->6)-GA1 (rxn56766)
(2E,5Z,8Z,11Z,14Z,17Z)-icosahexaenoyl-CoA (cpd39676): formula C41H58N7O17P3S, charge -4; SMILES CC/C=C\C/C=C\C/C=C\C/C=C\C/C=C\C/C=C/C(=O)SCCNC(=O)CCNC(=O)[C@H](O)C(C)(C)COP(=O)([O-])OP(=O)([O-])OC[C@H]1O[C@@H](n2cnc3c(N)ncnc32)[C@H](O)[C@@H]1OP(=O)([O-])[O-]; InChIKey VQZSGNHVCQFBNO-LITCGSSXSA-J; ChEBI 187901; reaction: O2 + (5Z,8Z,11Z,14Z,17Z)-Icosapentaenoyl-CoA => H2O2 + (2E,5Z,8Z,11Z,14Z,17Z)-icosahexaenoyl-CoA (rxn56755)
3-phenylsuccinyl-CoA (cpd39680): formula C31H39N7O19P3S, charge -5; SMILES CC(C)(COP(=O)([O-])OP(=O)([O-])OC[C@H]1O[C@@H](n2cnc3c(N)ncnc32)[C@H](O)[C@@H]1OP(=O)([O-])[O-])[C@@H](O)C(=O)NCCC(=O)NCCSC(=O)CC(C(=O)[O-])c1ccccc1; InChIKey JYNPQBIODXWWLU-NVQRUNIKSA-I; MetaCyc CPD-25271; ChEBI 188355; reaction: Succinyl-CoA + phenylsuccinate <=> Succinate + 3-phenylsuccinyl-CoA (rxn56776)
2-phenylsuccinyl-CoA (cpd39682): formula C31H39N7O19P3S, charge -5; SMILES CC(C)(COP(=O)([O-])OP(=O)([O-])OC[C@H]1O[C@@H](n2cnc3c(N)ncnc32)[C@H](O)[C@@H]1OP(=O)([O-])[O-])[C@@H](O)C(=O)NCCC(=O)NCCSC(=O)C(CC(=O)[O-])c1ccccc1; InChIKey KODKGCNKVWLCNY-NVQRUNIKSA-I; MetaCyc CPD-25272; ChEBI 188357; reaction: Succinyl-CoA + phenylsuccinate <=> Succinate + 2-phenylsuccinyl-CoA (rxn56775)
(S)-2-benzylsuccinate (cpd39683): formula C11H10O4, charge -2; SMILES O=C([O-])C[C@H](Cc1ccccc1)C(=O)[O-]; InChIKey GTOFKXZQQDSVFH-VIFPVBQESA-L; ChEBI 188358; reaction: Succinyl-CoA + (S)-2-benzylsuccinate <=> Succinate + (S)-benzylsuccinyl-CoA (rxn56777)
benzylmalonyl-CoA (cpd39684): formula C31H39N7O19P3S, charge -5; SMILES CC(C)(COP(=O)([O-])OP(=O)([O-])OC[C@H]1O[C@@H](n2cnc3c(N)ncnc32)[C@H](O)[C@@H]1OP(=O)([O-])[O-])[C@@H](O)C(=O)NCCC(=O)NCCSC(=O)C(Cc1ccccc1)C(=O)[O-]; InChIKey DRQIVITWDNJGHP-LNSOOWQSSA-I; MetaCyc CPD-25268; ChEBI 188360; reaction: O2 + H+ + benzylmalonyl-CoA => CO2 + H2O2 + Cinnamoyl-CoA (rxn56779)
3-(2-aminophenyl)succinyl-CoA (cpd39686): formula C31H40N8O19P3S, charge -5; SMILES CC(C)(COP(=O)([O-])OP(=O)([O-])OC[C@H]1O[C@@H](n2cnc3c(N)ncnc32)[C@H](O)[C@@H]1OP(=O)([O-])[O-])[C@@H](O)C(=O)NCCC(=O)NCCSC(=O)CC(C(=O)[O-])c1ccccc1N; InChIKey IDPODWJLQAIJHH-YBHYYHSUSA-I; ChEBI 188440; reaction: Succinyl-CoA + (2-aminophenyl)succinate <=> Succinate + 3-(2-aminophenyl)succinyl-CoA (rxn56784)
2-(2-aminophenyl)succinyl-CoA (cpd39687): formula C31H40N8O19P3S, charge -5; SMILES CC(C)(COP(=O)([O-])OP(=O)([O-])OC[C@H]1O[C@@H](n2cnc3c(N)ncnc32)[C@H](O)[C@@H]1OP(=O)([O-])[O-])[C@@H](O)C(=O)NCCC(=O)NCCSC(=O)C(CC(=O)[O-])c1ccccc1N; InChIKey NHFKMGAXFSSTLU-YBHYYHSUSA-I; ChEBI 188441; reaction: Succinyl-CoA + (2-aminophenyl)succinate <=> Succinate + 2-(2-aminophenyl)succinyl-CoA (rxn56783)
(2-aminobenzyl)malonyl-CoA (cpd39688): formula C31H40N8O19P3S, charge -5; SMILES CC(C)(COP(=O)([O-])OP(=O)([O-])OC[C@H]1O[C@@H](n2cnc3c(N)ncnc32)[C@H](O)[C@@H]1OP(=O)([O-])[O-])[C@@H](O)C(=O)NCCC(=O)NCCSC(=O)C(Cc1ccccc1N)C(=O)[O-]; InChIKey XWMYAGMMKIDKPJ-DTKOOQATSA-I; MetaCyc CPD-25269; ChEBI 188442; reaction: O2 + H+ + (2-aminobenzyl)malonyl-CoA => CO2 + H2O2 + (E)-2-aminocinnamoyl-CoA (rxn56780)
(E)-2-aminocinnamoyl-CoA (cpd39689): formula C30H39N8O17P3S, charge -4; SMILES CC(C)(COP(=O)([O-])OP(=O)([O-])OC[C@H]1O[C@@H](n2cnc3c(N)ncnc32)[C@H](O)[C@@H]1OP(=O)([O-])[O-])[C@@H](O)C(=O)NCCC(=O)NCCSC(=O)/C=C/c1ccccc1N; InChIKey RXRIXPOZRFYPEQ-UIJMKMFPSA-J; ChEBI 188443; reaction: O2 + H+ + (2-aminobenzyl)malonyl-CoA => CO2 + H2O2 + (E)-2-aminocinnamoyl-CoA (rxn56780)
(2-oxoindol-3-yl)acetyl-CoA (cpd39690): formula C31H39N8O18P3S, charge -4; SMILES CC(C)(COP(=O)([O-])OP(=O)([O-])OC[C@H]1O[C@@H](n2cnc3c(N)ncnc32)[C@H](O)[C@@H]1OP(=O)([O-])[O-])[C@@H](O)C(=O)NCCC(=O)NCCSC(=O)CC1C(=O)Nc2ccccc21; InChIKey FNICQZVXFBLDDL-KAXUAMJNSA-J; ChEBI 188446; reaction: Succinyl-CoA + 2-indolinone-3-acetate <=> Succinate + (2-oxoindol-3-yl)acetyl-CoA (rxn56782)
3'-O-adenylyl-D-phenylalanine group (cpd39691): formula C19H22N6O7PR, charge 0; SMILES *P(=O)([O-])OC[C@H]1O[C@@H](n2cnc3c(N)ncnc32)[C@H](O)[C@@H]1OC(=O)[C@H]([NH3+])Cc1ccccc1; ChEBI 188448
3'-O-adenylyl-D-aspartate group (cpd39692): formula C14H17N6O9PR, charge -1; SMILES *P(=O)([O-])OC[C@H]1O[C@@H](n2cnc3c(N)ncnc32)[C@H](O)[C@@H]1OC(=O)[C@H]([NH3+])CC(=O)[O-]; ChEBI 188449
3'-O-adenylyl-D-tryptophan group (cpd39693): formula C21H23N7O7PR, charge 0; SMILES *P(=O)([O-])OC[C@H]1O[C@@H](n2cnc3c(N)ncnc32)[C@H](O)[C@@H]1OC(=O)[C@H]([NH3+])Cc1c[nH]c2ccccc12; ChEBI 188450
N(6)-methyl,N(6)-L-threonylcarbamoyladenosine 5'-phosphate residue (cpd39696): formula C16H19N6O10PR2, charge -2; SMILES *O[C@H]1[C@@H](O)[C@H](n2cnc3c(N(C)C(=O)N[C@H](C(=O)[O-])[C@@H](C)O)ncnc32)O[C@@H]1COP(*)(=O)[O-]; ChEBI 188470
7-oxateasterone (cpd39697): formula C28H48O5, charge 0; SMILES CC(C)[C@H](C)[C@@H](O)[C@H](O)[C@@H](C)[C@H]1CC[C@H]2[C@@H]3COC(=O)[C@H]4C[C@@H](O)CC[C@]4(C)[C@H]3CC[C@]12C; InChIKey LLFIMDUWAVPJEJ-ADEPYQPQSA-N; ChEBI 188918; reaction: O2 + Teasterone + reduced [NADPH--hemoprotein reductase] <=> H2O + H+ + 7-oxateasterone + oxidized [NADPH--hemoprotein reductase] (rxn56834)
hydroxyclavatol methyl ether (cpd39707): formula C11H14O4, charge 0; SMILES COCc1c(O)c(C)cc(C(C)=O)c1O; InChIKey GKRZTNJKOXOWDK-UHFFFAOYSA-N; ChEBI 188928; reaction: hydroxyclavatol methyl ether => Methanol + o-quinone methide (rxn56852)
hydroxyclavatol ethyl ether (cpd39708): formula C12H16O4, charge 0; SMILES CCOCc1c(O)c(C)cc(C(C)=O)c1O; InChIKey NQEKHQQEPLPUST-UHFFFAOYSA-N; ChEBI 188929; reaction: hydroxyclavatol ethyl ether => Ethanol + o-quinone methide (rxn56853)
(R)-5-methyl-tetronate (cpd39709): formula C5H5O3, charge -1; SMILES C[C@H]1OC(=O)C=C1[O-]; InChIKey JGAAAWQBYJNOIW-GSVOUGTGSA-M; synonyms (2R)-2-methyl-5-oxo-2,5-dihydrofuran-3-olate; ChEBI 188931; reaction: o-quinone methide + (R)-5-methyl-tetronate => peniphenone D (rxn56854)
(S)-5-carboxymethyl-tetronate (cpd39710): formula C6H4O5, charge -2; SMILES O=C([O-])C[C@@H]1OC(=O)C=C1[O-]; InChIKey VDVHBZFWTAJSMR-BYPYZUCNSA-L; ChEBI 188932; reaction: o-quinone methide + (S)-5-carboxymethyl-tetronate <=> penilactone D (rxn56857)
2-hydroxy-4-methoxybenzoate (cpd39711): formula C8H7O4, charge -1; SMILES COc1ccc(C(=O)[O-])c(O)c1; InChIKey MRIXVKKOHPQOFK-UHFFFAOYSA-M; synonyms 2-hydroxy-4-methoxybenzoic acid; MetaCyc CPD-24768; ChEBI 188933; reaction: 2 H+ + Donor-H2 + cremeomycin <=> N2 + Sulfur-Acceptors + 2-hydroxy-4-methoxybenzoate (rxn56844)
penilactone B (cpd39714): formula C26H25O11, charge -1; SMILES CC(=O)c1cc(C)c(O)c(C[C@@]23Cc4c(O)c(C(C)=O)cc(C)c4O[C@]2(O)[C@H](CC(=O)[O-])OC3=O)c1O; InChIKey BZMBZYHOJLRPNO-LGIRGXTLSA-M; ChEBI 188936; reaction: H+ + o-quinone methide + penilactone D => penilactone B (rxn56856)
penilactone A (cpd39715): formula C25H26O9, charge 0; SMILES CC(=O)c1cc(C)c(O)c(C[C@]23Cc4c(O)c(C(C)=O)cc(C)c4O[C@@]2(O)[C@@H](C)OC3=O)c1O; InChIKey PJEDYQWLAZPOEC-ZIHYYHESSA-N; ChEBI 188937; reaction: H+ + o-quinone methide + peniphenone D => penilactone A (rxn56855)
alpha-D-xylulofuranose (cpd39728): formula C5H10O5, charge 0; SMILES OC[C@]1(O)OC[C@@H](O)[C@@H]1O; InChIKey LQXVFWRQNMEDEE-WISUUJSJSA-N; MetaCyc CPD-24961; ChEBI 188998; reaction: alpha-D-Xylose <=> alpha-D-xylulofuranose (rxn49508)
N-methyldopaminechrome (cpd39729): formula C9H9NO2, charge 0; SMILES CN1CC=C2CC(=O)C(=O)C=C21; InChIKey ANTZMQSMVJJHSS-UHFFFAOYSA-N; ChEBI 189001; reaction: N-methyldopaminechrome => 5,6-dihydroxyindole-N-methyl (rxn56877)
dopaminechrome (cpd39730): formula C8H7NO2, charge 0; SMILES Oc1cc2c(cc1O)=NCC=2; InChIKey NNZMLNDFPURMEN-UHFFFAOYSA-N; synonyms 2,3,5,6-tetrahydro-1H-indole-5,6-dione; 2,3-dihydro-1H-indole-5,6-dione; 5,6-indolinedione; 5.6-dihydroxyindoline quinone; aminochrome; indoline-5,6-dione; ChEBI 189002; reaction: DHI => dopaminechrome (rxn56876)
5,6-dihydroxyindole-N-methyl (cpd39731): formula C9H9NO2, charge 0; SMILES Cn1ccc2cc(O)c(O)cc21; InChIKey VXOSJAYSAUDUOR-UHFFFAOYSA-N; synonyms N-methyl-5,6-dihydroxyindole; ChEBI 189003; reaction: N-methyldopaminechrome => 5,6-dihydroxyindole-N-methyl (rxn56877)
GDP-D-glycero-4-keto-alpha-D-lyxo-heptose (cpd39732): formula C17H23N5O17P2, charge -2; SMILES Nc1nc2c(ncn2[C@@H]2O[C@H](COP(=O)([O-])OP(=O)([O-])O[C@H]3O[C@H]([C@H](O)CO)C(=O)[C@H](O)[C@@H]3O)[C@@H](O)[C@H]2O)c(=O)[nH]1; InChIKey AOEYBRKHIQUFGO-BGTMOGMYSA-L; ChEBI 189049; reaction: 2-Oxoglutarate + GDP-D-glycero-alpha-D-manno-heptose <=> (S)-2-Hydroxyglutarate + GDP-D-glycero-4-keto-alpha-D-lyxo-heptose (rxn56879)
20beta-dihydrocorticosterone (cpd39733): formula C21H32O4, charge 0; SMILES C[C@]12C[C@H](O)[C@H]3[C@@H](CC=C4CC(=O)CC[C@@]43C)[C@@H]1CC[C@@H]2[C@H](O)CO; InChIKey OXRZIVUIKWRCGZ-LDGASQGZSA-N; synonyms 20beta-DHB; 20beta-corticosterone; ChEBI 189050; reaction: NADPH + H+ + Corticosterone <=> NADP + 20beta-dihydrocorticosterone (rxn56881)
beta-D-Man-(1->4)-[alpha-D-Gal-(1->6)]-beta-D-Man-(1->4)-beta-D-Man-(1->4)-D-Man (cpd39738): formula C30H52O26, charge 0; SMILES OC[C@H]1O[C@@H](OC[C@H]2O[C@@H](O[C@H]3[C@H](O)[C@H](O)[C@H](O[C@H]4[C@H](O)[C@H](O)C(O)O[C@@H]4CO)O[C@@H]3CO)[C@@H](O)[C@@H](O)[C@@H]2O[C@@H]2O[C@H](CO)[C@@H](O)[C@H](O)[C@@H]2O)[C@H](O)[C@@H](O)[C@H]1O; InChIKey AKFRFUPYIPBPQQ-IZJUMBLGSA-N; synonyms beta-D-mannopyranosyl-(1->4)-[alpha-D-galactopyranosyl-(1->6)]-beta-D-mannopyranosyl-(1->4)-beta-D-mannopyranosyl-(1->4)-D-mannopyranose; ChEBI 189417; reaction: H2O + beta-D-Man-(1->4)-[alpha-D-Gal-(1->6)]-beta-D-Man-(1->4)-beta-D-Man-(1->4)-D-Man <=> Galactose + beta-D-Man-(1->4)-beta-D-Man-(1->4)-beta-D-Man-(1->4)-D-Man (rxn56901)